Targeting HOX/PBX dimers in cancer
Targeting HOX/PBX dimers in cancer. Richard Morgan, et al. Oncotarget. 2017 May 9;8(19):32322-32331. PMC5458287, F1

In the absence of inhibition HOX and PBX dimerize, enter the nucleus, and bind to HOX/PBX consensus sequences present in numerous target genes. These include cFos, DUSP1, and ATF3, all of which are inhibited by HOX/PBX dimers. HXR9 mimics the hexapeptide loop of HOX proteins that binds to a pocket in PBX, thereby acting as a competitive inhibitor of this interaction. HOX/PBX inhibition greatly increases cFos transcription, and the resulting protein can dimerize with Jun (not shown) to activate FasL transcription. FasL protein then binds to the Fas receptor (FasR) and activates the extrinsic apoptotic pathway. The transcription of ATF3 and DUSP1 is also enhanced by HXR9. ATF3 stabilizes p53, which in turn promotes mitochondria-mediated apoptosis and blocks proliferation, while DUSP1 dephosphorylates MEK and ERK, silencing Ras mediated signalling.

Automatic matches of the figure's words to Homo sapiens gene names (unchecked): EGFR, CASP8, BID, BAX, ATF3, CASP3
Automatic matches of the figure's words to Mus musculus gene names (unchecked): Egfr, Casp8, ras, Bid, Bax, Fasl, Atf3, Casp3
